Complex: Harmonin-CAD23 complex
Species: Homo sapiens
Database: CORUM
Synonyms: USH1C-CDH23 complex; CDH23-harmonin complex
Functions: sensory perception of sound; ear development
Disease: Hereditary hearing-vision loss disease Usher syndrome (USH) (OMIM:276904) is caused by defects in USH1C gene.
Purification: pull down
Reference: PMID 19297620

Subunits (2):
- CDH23 (cadherin related 23): Cadherin-23
- USH1C (USH1 protein network component harmonin): Harmonin
